MNXR160258: Phosphatidate phosphatase (16:1(9Z)/18:0)

Reaction: 1,2-Diacyl-sn-glycerol(16:1(9Z)/18:0) + phosphate = 1-9-hexadecenoyl-2-octadecanoyl-sn-glycerol-3-phosphate + H2O
Not balanced or not checked.
Compounds:
- 1,2-Diacyl-sn-glycerol(16:1(9Z)/18:0) (MNXM1091523; biggM:12dgr1619Z180)
- phosphate (MNXM9; chebi:43474), HO4P, charge -2, SMILES [H]OP(=O)([O-])[O-]
- 1-9-hexadecenoyl-2-octadecanoyl-sn-glycerol-3-phosphate (MNXM1093535; biggM:pa1619Z180)
- H2O (WATER; mnx:WATER), H2O, charge 0, SMILES [H]O[H]

The same reaction in each source database:
- BiGG PAPA_HDE_STC_c (Phosphatidate phosphatase (16:1(9Z)/18:0)): Phosphate + 1,2-Diacyl-sn-glycerol(16:1(9Z)/18:0) = H2O H2O + 1-9-hexadecenoyl-2-octadecanoyl-sn-glycerol-3-phosphate
